Organism: Mus musculus

Ligands in cell-cell communication lists:
Cntnap1 (Contactin-associated protein 1): listed by Baccin 2020, OmniPath ligrecextra; most lists have ligand and receptor the other way round; membrane ligand; curators' verdict: not expressed; PMID 14592966
Lingo1 (Leucine-rich repeat and immunoglobulin-like domain-containing nogo receptor-interacting protein 1): listed by Baccin 2020, OmniPath ligrecextra; most lists have ligand and receptor the other way round; membrane ligand; curators' verdict: not expressed
Rtn4r (Reticulon-4 receptor): listed by Baccin 2020, OmniPath ligrecextra; most lists have ligand and receptor the other way round; membrane ligand; curators' verdict: not expressed; PMID 11201742

Receptor: Rtn4
Protein name: Reticulon-4